miR-708-5p targets oncogenic prostaglandin E2 production to suppress a pro-tumorigenic phenotype in lung cancer cells
miR-708-5p targets oncogenic prostaglandin E2 production to suppress a pro-tumorigenic phenotype in lung cancer cells. Nicholas J. Monteleone, et al. Oncotarget. 2020 Jun 30;11(26):2464-2483. PMC7335672, Figure 2

(A) Diagram depicting the metabolism of arachidonic acid (AA) into PGE2/other prostaglandins and LTB4/leukotrienes by cyclooxygenases or Lipoxygenases, respectively. Enzymes within the pathway are represented in red. AA pathway short-lived intermediates and mature eicosanoids are represented in black. (*) Indicate genes with putative miR-708 binding sites. (B, C) Sequence and predicted miR-708 binding sites to the full length wild-type COX-2 (B) and mPGES-1 (C) 3′ UTRs. miR-708 seed sequence is indicated in red, straight lines indicate matched pairing while dotted lines represent G-U mismatch pairing.
